cis-p-Coumarate (cpd04125) in ModelSEED biochemistry

formula C9H7O3, charge -1, mass 163.0; SMILES O=C([O-])/C=C\c1ccc(O)cc1; InChIKey NGSWKAQJJWESNS-UTCJRWHESA-M

Synonyms: (2Z)-3-(4-hydroxyphenyl)acrylate; (2Z)-3-(4-hydroxyphenyl)prop-2-enoate; (Z)-4-hydroxycinnamate; (Z)-p-hydroxycinnamate; cis-4-coumarate; cis-4-coumarate anion; cis-4-coumarate(1-)

KEGG C06738; MetaCyc CIS-P-COUMARATE; ChEBI 58152

Formed in:
- UDP + H+ => UDP-glucose + cis-p-Coumarate (rxn41640, EC 2.4.1.209)
Consumed in:
- UDP-glucose + cis-p-Coumarate => UDP + H+ + 4'-O-beta-D-Glucosyl-cis-p-coumarate (rxn06897, EC 2.4.1.209)
- cis-p-Coumarate + UDP-GLUCOSE => UDP + H+ + 4'-O-beta-D-Glucosyl-cis-p-coumarate (rxn17562, EC 2.4.1.209)